Pathway figure: Chemoenzymatic synthesis of Park nucleotide and UDP-N-acetylmuramyl depsipentapeptide
Paper: Synthesis of Substrates and Biochemical Probes for Study of the Peptidoglycan Biosynthetic Pathway. Radha S. Narayan, et al. European J Org Chem. ;2007(9):1399-1414. PMC2597805, S4
